Organism: Caenorhabditis elegans

Receptors in cell-cell communication lists:
- cfz-2 (Frizzled-2): listed by Armingol 2022; Wnt signaling; secreted; Represses activity of cwn-1 and cwn-2 to Frizzled; literature supported
- lin-18 (Inactive tyrosine-protein kinase RYK): listed by Armingol 2022; Wnt signaling; secreted; Represses activity of cwn-1 and cwn-2 to Ryk/Derailed; literature supported
- mig-1: listed by Armingol 2022; Wnt signaling; secreted; Represses activity of cwn-1 and cwn-2 to Frizzled; literature supported
- mom-5 (Protein mom-5): listed by Armingol 2022; Wnt signaling; secreted; Represses activity of cwn-1 and cwn-2 to Frizzled; literature supported

Ligand: sfrp-1